Automatic matches of the figure's words to Homo sapiens gene names (unchecked): GRN, MAPK3, MAPK1

Caption: The ClueGo analysis of clustered proteins within each GO node for biological process interaction and signalling pathway analysis involved in the VPA treated cells. Node sizes are relative to number of proteins in dataset identified in that GO. Coloured nodes and labels represent important GO terms in the network.
Paper: Valproic Acid Promotes Early Neural Differentiation in Adult Mesenchymal Stem Cells Through Protein Signalling Pathways. Jerran Santos, et al. Cells. 2020 Mar;9(3):619. PMC7140408, F5
Pathway figure: ClueGo analysis of clustered proteins within each GO node for biological process interaction and signalling pathway analysis involved in the VPA treated cells
